Regulator: SMARCD1 (SWI/SNF related BAF chromatin remodeling complex subunit D1)
Species: Homo sapiens
Database: CollecTRI2
Regulator class: transcription cofactor
Content: signed links from curated resources and from text mining of abstracts (ExTRI2); counts in brackets are statements of an increase or a decrease

Activated targets (9):
- G6PC1 (glucose-6-phosphatase catalytic subunit 1): ExTRI2 (2 up, 0 down); PMID 21725993
- TP53 (tumor protein p53): ExTRI2; PMID 18303029
- BAX (BCL2 associated X, apoptosis regulator): ExTRI2; PMID 26542803
- TMPRSS2 (transmembrane serine protease 2): ExTRI2; PMID 19762545
- BMAL1 (basic helix-loop-helix ARNT like 1): ExTRI2 (3 up, 0 down); PMID 21725993, 24615205
- CASP3 (caspase 3): ExTRI2; PMID 35968497
- CTSS (cathepsin S): ExTRI2; PMID 32787523
- CDKN1A (cyclin dependent kinase inhibitor 1A): ExTRI2; PMID 26542803
- MET (MET proto-oncogene, receptor tyrosine kinase): ExTRI2; PMID 11053448

Repressed targets (3):
- NOTCH1 (notch receptor 1): ExTRI2; PMID 33190170
- CPS1 (carbamoyl-phosphate synthase 1): ExTRI2; PMID 32029232
- MC2R (melanocortin 2 receptor): ExTRI2; PMID 32404872

Targets with no sign in the literature, given a positive sign by the database's default rules (7):
- CPT1A (carnitine palmitoyltransferase 1A): ExTRI2; PMID 30605728
- KLF4 (KLF transcription factor 4): ExTRI2; PMID 25818293
- GDNF (glial cell derived neurotrophic factor): ExTRI2; PMID 34233203
- ATF3 (activating transcription factor 3): ExTRI2; PMID 35990770
- EGR2 (early growth response 2): ExTRI2; PMID 22814607
- WNT5A (Wnt family member 5A): ExTRI2; PMID 22438823
- POU3F1 (POU class 3 homeobox 1): ExTRI2; PMID 22814607
